Data on one enzyme class from the literature (BRENDA)
Reaction: (9Z,11E,13S)-13-hydroperoxy-9,11-octadecadienoate = (9Z,11E)-12-[(1E)-hex-1-en-1-yloxy]dodeca-9,11-dienoic acid + H2O

Grechkin, A.N.; Ilyasov, A.V.; Hamberg, M. On the mechanism of biosynthesis of divinyl ether oxylipins by enzyme from garlic bulbs (1997), Eur. J. Biochem., 245, 137-142.
Organisms: Allium sativum
Substrates and products: (9Z,11E,13S)-13-hydroperoxy-9,11-octadecadienoate -> (9Z,11E)-12-[(1E)-hex-1-en-1-yloxy]dodeca-9,11-dienoic acid + (9E,11E)-12-[(1E)-hex-1-en-1-yloxy]dodeca-9,11-dienoic acid + H2O (the S enantiomer is a much better substrate for the divinyl ether synthase compared to the R enantiomer. Incubation of (9Z,11E,13S)-[18O2]hydroperoxy-9,11-octadecadienoic acid leads to the formation of etheroleic acid which retains 18O in the ether oxygen. An intermediary role of an epoxyallylic cation in etheroleic acid biosynthesis is postulated; product: two isomers of etheroleic acid are isolated); (9Z,11E,13S,15Z)-13-hydroperoxy-9,11,15-octadecatrienoate -> (9Z,11E)-12-[(1E,3Z)-hexa-1,3-dien-1-yloxy]dodeca-9,11-dienoic acid + H2O (product: i.e. etherolenic acid)
Localisation: microsome

Hamberg, M. Hidden stereospecificity in the biosynthesis of divinyl ether fatty acids (2005), FEBS J., 272, 736-743.
Organisms: Allium sativum
Substrates and products: (9Z,11E,13S)-13-hydroperoxy-9,11-octadecadienoate -> (9Z,11E)-12-[(1E)-hex-1-en-1-yloxy]dodeca-9,11-dienoic acid + H2O (an essentially complete loss of isotope is noted with the (14R)-deuterated precursor, whereas incubation of the (14S)-deuterated precursor affords products that retain most of the deuterium label; product: i.e. etheroleic acid); (9Z,11E,13S)-13-hydroperoxy-9,11-octadecadienoate -> (9Z,11E)-12-[(1E)-hex-1-en-1-yloxy]dodeca-9,11-dienoic acid + H2O (an essentially complete loss of isotope is noted with the (14R)-deuterated precursor, whereas incubation of the (14S)-deuterated precursor affords products that retained most of the deuterium label; product: i.e. etheroleic acid); irrespective of which hydroperoxide regioisomer serves as the substrate, divinyl ether synthases abstracting the pro-R hydrogen generate divinyl ethers having an E vinyl ether double bond, whereas enzymes abstracting the pro-S hydrogen produce divinyl ethers having a Z vinyl ether double bond
Source tissue: bulb; tuber

Grechkin, A.N.; Fazliev, F.N.; Mukhtarova, L.S. The lipoxygenase pathway in garlic (Allium sativum L.) bulbs: detection of the novel divinyl ether oxylipins (1995), FEBS Lett., 371, 159-162.
Organisms: Allium sativum
Substrates and products: (9Z,11E,13S)-13-hydroperoxy-9,11-octadecadienoate -> (9Z,11E)-12-[(1E)-hex-1-en-1-yloxy]dodeca-9,11-dienoic acid + H2O (the enzyme uses preferentially 13-hydroperoxides as substrates and efficiently converts them into divinyl ether fatty acids; product: i.e. etheroleic acid)
Source tissue: bulb

Grechkin, A.N.; Hamberg, M. Divinyl ether synthase from garlic (Allium sativum L.) bulbs: sub-cellular localization and substrate regio-and stereospecificity (1996), FEBS Lett., 388, 112-114.
Organisms: Allium sativum
Natural substrates and products: (9Z,11E,13S)-13-hydroperoxy-9,11-octadecadienoate -> (9Z,11E)-12-[(1E)-hex-1-en-1-yloxy]dodeca-9,11-dienoic acid + H2O (product: i.e. etheroleic acid)
Substrates and products: (9Z,11E,13R)-13-hydroperoxy-9,11-octadecadienoate -> (9Z,11E)-12-[(1E)-hex-1-en-1-yloxy]dodeca-9,11-dienoic acid + H2O (is utilized more slowly than (9Z,11E,13S)-13-hydroperoxy-9,11-octadecadienoate; product: i.e. etheroleic acid); (9Z,11E,13S)-13-hydroperoxy-9,11-octadecadienoate -> (9Z,11E)-12-[(1E)-hex-1-en-1-yloxy]dodeca-9,11-dienoic acid + H2O (no activity with (9S,10E,12Z)-9-hydroperoxy-10,12-octadecadienoate; product: i.e. etheroleic acid); low activity with 13-hydroperoxy-octadecatrienoate
Localisation: microsome
Source tissue: bulb

Ogorodnikova, A.V.; Latypova, L.R.; Mukhitova, F.K.; Mukhtarova, L.S.; Grechkin, A.N. Detection of divinyl ether synthase in Lily-of-the-Valley (Convallaria majalis) roots (2008), Phytochemistry, 69, 2793-2798.
Organisms: Convallaria majalis
Substrates and products: (9S,10E,12Z)-9-hydroperoxy-10,12-octadecadienoic acid -> ? (poor substrate); (9Z,11E,13S)-13-hydroperoxy-9,11-octadecadienoate -> (9Z,11E)-12-[(1E)-hex-1-en-1-yloxy]dodeca-9,11-dienoic acid + H2O ((9Z,11E,13S)-13-hydroperoxy-9,11-octadecadienoate is the preferred substrate; product: i.e. etheroleic acid)
Source tissue: root

Gorina, S.S.; Toporkova, Y.Y.; Mukhtarova, L.S.; Chechetkin, I.R.; Khairutdinov, B.I.; Gogolev, Y.V.; Grechkin, A.N. Detection and molecular cloning of CYP74Q1 gene: identification of Ranunculus acris leaf divinyl ether synthase (2014), Biochim. Biophys. Acta, 1841, 1227-1233.
Organisms: Ranunculus acris
Natural substrates and products: (9Z,11E,13S)-13-hydroperoxy-9,11-octadecadienoic acid -> (9Z,11E)-12-[(1'Z)-hexenyloxy]-9,11-dodecadienoic acid (product: i.e. (omega5Z)-etherolenic acid); (9Z,11E,13S,15Z)-13-hydroperoxy-9,11,15-octadecatrienoate -> (9Z,11E)-12-[(1'Z,3'Z)-hexadienyloxy]-9,11-dodecadienoate + H2O (highly preferred substrate; product: i.e. etherolenic acid); preferred substrates of the enzyme are the 13-hydroperoxides of alpha-linolenic and linoleic acids, which are converted to the divinyl ether oxylipins (omega5Z)-etherolenic acid, (9Z,11E)-12-[(1?Z,3?Z)-hexadienyloxy]-9,11-dodecadienoic acid, and (omega5Z)-etheroleic acid, (9Z,11E)-12-[(1?Z)-hexenyloxy]-9,11-dodecadienoic acid, respectively, as revealed by the data of mass spectrometry, NMR and UV spectroscopy
Substrates and products: no activity with (9S,10E,12Z)-9-hydroperoxy-10,12-octadecadienoic acid and (9S,10E,12Z,15Z)-9-hydroperoxy-10,12,15-octadecatrienoic acid, high substrate specificity, overview. Product identification by GC-MS analyses
KM: 0.0431 mM for (9Z,11E,13S,15Z)-13-hydroperoxy-9,11,15-octadecatrienate (pH 7.5, 25°C); 0.0976 mM for (9Z,11E,13S)-13-hydroperoxy-9,11-octadecadienoic acid (pH 7.5, 25°C)
kcat: 67.7 s-1 for (9Z,11E,13S)-13-hydroperoxy-9,11-octadecadienoic acid (pH 7.5, 25°C); 134 s-1 for (9Z,11E,13S,15Z)-13-hydroperoxy-9,11,15-octadecatrienate (pH 7.5, 25°C)
kcat/KM: 0.0007 mM-1 s-1 for (9Z,11E,13S)-13-hydroperoxy-9,11-octadecadienoic acid (pH 7.5, 25°C); 0.0031 mM-1 s-1 for (9Z,11E,13S,15Z)-13-hydroperoxy-9,11,15-octadecatrienate (pH 7.5, 25°C)
Function: evolution (the enzyme belongs to the CYP74 family, phylogenetic tree); physiological function (enzymes of the CYP74 family, including the divinyl ether synthase, play important roles in plant cell signalling and defence)
Source tissue: leaf
pH optimum: 7.5 (assay at)
Temperature optimum: 25 °C (assay at)
Cloning: gene CYP74Q1, DNA and amino acid sequence determination and analysis, sequence comparisons

Gorina, S.S.; Toporkova, Y.Y.; Mukhtarova, L.S.; Smirnova, E.O.; Chechetkin, I.R.; Khairutdinov, B.I.; Gogolev, Y.V.; Grechkin, A.N. Oxylipin biosynthesis in spikemoss Selaginella moellendorffii molecular cloning and identification of divinyl ether synthases CYP74M1and CYP74M3 (2016), Biochim. Biophys. Acta, 1861, 301-309 .
Organisms: Selaginella moellendorffii
Natural substrates and products: (9Z,11E,13S)-13-hydroperoxy-9,11-octadecadienoic acid -> (9Z,11E)-12[(1E)-hex-1-en-1-yloxy]dodeca-9,11-dienoic acid + H2O (i.e. 13-HPOD); (9Z,11E,13S,15Z)-13-hydroperoxy-9,11,15-octadecatrienoic acid -> (9Z,11E)-12[(1Z,3Z)-hexa-1,3-dien-1-yloxy]dodeca-9,11-dienoic acid + H2O (i.e. 13-HPOT)
Substrates and products: products are analyzed by gas chromatography-mass spectrometry, individual oxylipins are purified by HPLC and finally identified by their NMR data, including the 1H NMR, 2D-COSY, HSQC and HMBC, overview. Enzyme CYP74M3 (SmDES2) converts 13-HPOT and 13-HPOD mainly to etherolenic and etheroleic acids, respectively, via an (E)-vinyl ether radial intermediate. The enzyme is inactive towards (9S,10E,12Z,15Z)-9-hydroperoxy-10,12,15-octadecatrienoic acid (9-HPOT) and (9S,10E,12Z)-9-hydroperoxy-10,12-octadecadienoic acid (9-HPOD)
KM: 0.0723 mM for (9Z,11E,13S)-13-hydroperoxy-9,11-octadecadienoic acid (pH 7.5, 25°C, recombinant enzyme); 0.0893 mM for (9Z,11E,13S,15Z)-13-hydroperoxy-9,11,15-octadecatrienoic acid (pH 7.5, 25°C, recombinant enzyme)
kcat: 193.5 s-1 for (9Z,11E,13S)-13-hydroperoxy-9,11-octadecadienoic acid (pH 7.5, 25°C, recombinant enzyme); 266.7 s-1 for (9Z,11E,13S,15Z)-13-hydroperoxy-9,11,15-octadecatrienoic acid (pH 7.5, 25°C, recombinant enzyme)
kcat/KM: 2676.3 mM-1 s-1 for (9Z,11E,13S)-13-hydroperoxy-9,11-octadecadienoic acid (pH 7.5, 25°C, recombinant enzyme); 2986.6 mM-1 s-1 for (9Z,11E,13S,15Z)-13-hydroperoxy-9,11,15-octadecatrienoic acid (pH 7.5, 25°C, recombinant enzyme)
pH optimum: 7.5 (assay at)
Temperature optimum: 25 °C (assay at)
Cloning: gene CYP74M1 , DNA and amino acid sequence determination and analysis, sequence comparisons and unrooted phylogenetic tree, recombinant expression in Escherichia coli strain Rosetta-gami(DE3)pLysS B

Enzyme: EC 4.2.1.B8: etheroleic acid synthase.
Class: Lyases > Carbon-oxygen lyases > Hydro-lyases
Synonyms: CYP74Q1, DES, divinyl ether synthase
MetaCyc pathways: divinyl ether biosynthesis II
Gorina 2014, Protein: two CYP74Q1 isoforms, gene CYP74Q1
Gorina 2014, Names used: CYP74Q1; DES; divinyl ether synthase
Gorina 2016, Protein: CYP74M3 (D8QZ31)
Gorina 2016, Names used: CYP74M3; SmDES2